Current model of the pilin glycosylation pathway in N
Neisseria gonorrhoeae O-linked pilin glycosylation: functional analyses define both the biosynthetic pathway and glycan structure. Finn Erik Aas, et al. Mol Microbiol. 2007 Aug 1;65(3):607-624. PMC1976384, F10

Current model of the pilin glycosylation pathway in N. gonorrhoeae. Upper part shows the current model of the N-linked glycosylation pathway in C. jejuni (). Lower part shows our current model of the O-linked glycosylation system in N. gonorrhoeae. HexNAc, N-acetylated hexose; Bac, bacillosamine; Glc, glucose; Hex, hexose; UMP, uridine monophosphate; Und-PP, undecaprenyl-pyrophosphate.
